ptger2b (ZFIN:ZDB-GENE-040724-267)
Organism: Danio rerio
Type: Gene Ontology causal activity model

Annotated activities:
- ptger2b has prostaglandin E receptor activity [PMID 23770421]